cd83 (ZFIN:ZDB-GENE-060503-762)
Organism: Danio rerio
Type: Gene Ontology causal activity model

Annotated activities:
- cd83 acts causally upstream of or within T cell activation involved in immune response [PMID 25445909]
- cd83 acts causally upstream of or within dendritic cell antigen processing and presentation [PMID 25445909]
Other statements:
- cd83 (located in cell surface) [PMID 25445909]
- cd83 (part of IgM immunoglobulin complex) [PMID 24532580]